Chlorophyll biosynthesis in Crocosphaera subtropica (strain ATCC 51142 / BH68) (Cyanothece sp. (strain ATCC 51142))

Class: Porphyrin-containing compound metabolism

Member: Glutamyl-tRNA reductase, gene hemA (cce_3976), UniProt B1WQ09, EC 1.2.1.70
  (S)-4-amino-5-oxopentanoate + tRNA(Glu) + NADP(+) = L-glutamyl-tRNA(Glu) + NADPH + H(+) [RHEA:12344]
  Function: Catalyzes the NADPH-dependent reduction of glutamyl-tRNA(Glu) to glutamate 1-semialdehyde (GSA).
  Evidence for the pathway: by sequence model
Member: Glutamate-1-semialdehyde 2,1-aminomutase, gene hemL (cce_0172), UniProt B1X023, EC 5.4.3.8
  (S)-4-amino-5-oxopentanoate = 5-aminolevulinate [RHEA:14265]
  Cofactors: pyridoxal 5'-phosphate
  Location: Cytoplasm
  Evidence for the pathway: by sequence model
